MetaCyc pathway: indole-3-acetate degradation

12 reactions in ModelSEED biochemistry, ordered through shared intermediates.

1. rxn00594 | Anthranilate,NADH:oxygen oxidoreductase (1,2-hydroxylating, deaminating, decarboxylating) | NADH + O2 + 3 H+ + Anthranilate => NAD + CO2 + NH3 + Catechol | EC 1.14.12.1
2. rxn00595 | Anthranilate,NADPH:oxygen oxidoreductase (1,2-hydroxylating, deaminating, decarboxylating) | NADPH + O2 + 3 H+ + Anthranilate => NADP + CO2 + NH3 + Catechol | EC 1.14.12.1
3. rxn17066 | anthranilate hydroxylase | O2 + 3 H+ + Anthranilate + NADH-P-OR-NOP <=> CO2 + NH3 + Catechol + NAD-P-OR-NOP | EC 1.14.12.1
4. rxn23879 | RXN-3941.c | O2 + Indoleacetate => 3-OH-2-oxindole-3-acetate
5. rxn23880 | RXN-3942.c | 2 H+ + 3-OH-2-oxindole-3-acetate <=> Acetate + Dioxindole
6. rxn23881 | RXN-3943.c | Dioxindole => 2 H+ + Isatin
7. rxn23883 | RXN-3945.c | Anthranilate => alpha-aminophenyl glyoxylate
8. rxn23882 | RXN-3944.c | H+ + alpha-aminophenyl glyoxylate => H2O + Isatin | EC 3.5.2.20
9. rxn41468 | unnamed reaction | NADH + O2 + H+ + Indoleacetate => H2O + NAD + (2-hydroxy-1H-indol-3-yl)acetate | EC 1.14.13.235
10. rxn48004 | unnamed reaction | NADH + O2 + H+ + (2-hydroxy-1H-indol-3-yl)acetate => H2O + NAD + 3-OH-2-oxindole-3-acetate
11. rxn45764 | unnamed reaction | 3-OH-2-oxindole-3-acetate + Donor-H2 <=> Acetate + Dioxindole + Acceptor
12. rxn47975 | unnamed reaction | Dioxindole + Acceptor <=> Isatin + Donor-H2

Classes: Plant Hormone Degradation; Hormone Degradation; Aromatic Compound Degradation; Degradation/Utilization/Assimilation

Contains: anthranilate degradation I (aerobic)